MetaCyc pathway: ceramide degradation

5 reactions in ModelSEED biochemistry, ordered through shared intermediates.

1. rxn02133 | ATP:sphinganine 1-phosphotransferase | ATP + Sphinganine <=> ADP + H+ + Sphinganine 1-phosphate | EC 2.7.1.91; dG'0 -1.9 +/- 0.4 kcal/mol (eQuilibrator)
2. rxn21740 | RXN-11375.c | H2O + H+ + Ceramides <=> Fatty-Acids + Sphingoids | EC 3.5.1.23
3. rxn21743 | RXN-11376.c | ATP + Sphingoids <=> ADP + H+ + Sphingoid-1-phosphates
4. rxn21745 | RXN-11377.c | Sphingoid-1-phosphates <=> Phosphoethanolamine + Aldehydes
5. rxn21744 | PHS kinase | ATP + Phytosphingosine <=> ADP + H+ + phytosphingosine-1-P | EC 2.7.1.91; dG'0 -1.9 +/- 0.4 kcal/mol (eQuilibrator)

Classes: Fatty Acid and Lipid Degradation; Degradation/Utilization/Assimilation